Tetrahydrofolate interconversion in Acidobacterium capsulatum (strain ATCC 51196 / DSM 11244 / BCRC 80197 / JCM 7670 / NBRC 15755 / NCIMB 13165 / 161)

Class: One-carbon metabolism

Member: Bifunctional protein FolD, gene folD (ACP_3313), UniProt C1F683, EC 1.5.1.5, 3.5.4.9
  (6R)-5,10-methylene-5,6,7,8-tetrahydrofolate + NADP(+) = (6R)-5,10-methenyltetrahydrofolate + NADPH [RHEA:22812]
  (6R)-5,10-methenyltetrahydrofolate + H2O = (6R)-10-formyltetrahydrofolate + H(+) [RHEA:23700]
  Evidence for the pathway: by sequence model
Member: Serine hydroxymethyltransferase, gene glyA (ACP_2846), UniProt C1F3Q7, EC 2.1.2.1
  (6R)-5,10-methylene-5,6,7,8-tetrahydrofolate + glycine + H2O = (6S)-5,6,7,8-tetrahydrofolate + L-serine [RHEA:15481]
  Cofactors: pyridoxal 5'-phosphate
  Location: Cytoplasm
  Evidence for the pathway: by sequence model
